One subsystem of Kulyashov2020 - Genome-Scale Metabolic Model for Geobacillus icigianus (BioModels BIOMD0000001091), a genome-scale metabolic model of Geobacillus icigianus: 22 reactions and 58 genes.
The model assigns no subsystems; reactions are grouped by the KEGG pathway of their KEGG reaction, so a group may be only a fragment of its pathway.

1. ATP:acetate phosphotransferase, EC 2.7.2.15, 2.7.2.1
   Acetate + ATP ⇌ Acetylphosphate + ADP  (cytosol)
   Genes: KFX30992.1 and EP10_18095

2. acetyl-CoA:phosphate acetyltransferase, EC 2.3.1.8
   Acetyl-CoA + Phosphate ⇌ Acetylphosphate + CoA  (cytosol)
   Genes: EP10_13215

3. (S)-3-Hydroxybutanoyl-CoA:NAD+ oxidoreductase, EC 1.1.1.211, 1.1.1.35
   (S)-3-Hydroxybutyryl-CoA + NAD ⇌ Acetoacetyl-CoA + H+ + NADH  (cytosol)
   Genes: (EP10_12560 and EP10_03770 and KFX35510.1 and EP10_17485) or (EP10_12560 and KFX35510.1 and EP10_03770 and EP10_17485)

4. Acetyl-CoA:acetyl-CoA C-acetyltransferase, EC 2.3.1.9
   2 Acetyl-CoA ⇌ Acetoacetyl-CoA + CoA  (cytosol)
   Genes: EP10_13755 or (EP10_03775 and EP10_12565 and EP10_18145 and EP10_17490) or (KFX35511.1 and EP10_17490 and KFX31217.1 and EP10_18145 and EP10_12565 and KFX31820.1 and EP10_03775 and KFX31002.1)

5. (3S)-citryl-CoA oxaloacetate-lyase (acetyl-CoA-forming), EC 4.1.3.34
   (3S)-Citryl-CoA ⇌ Acetyl-CoA + H+ + Oxaloacetate  (cytosol)
   Genes: KFX34913.1 and EP10_14935

6. Acetate:CoA ligase (AMP-forming), EC 6.2.1.1
   Acetate + ATP + CoA ⇌ Acetyl-CoA + AMP + H+ + PPi  (cytosol)
   Genes: EP10_13895

7. Acetyl-CoA:carbon-dioxide ligase (ADP-forming), EC 6.4.1.2
   Acetyl-CoA + ATP + H2CO3 ⇌ ADP + H+ + Malonyl-CoA + Phosphate  (cytosol)
   Genes: KFX33665.1

8. 3-oxopropanoate:NADP+ oxidoreductase (CoA-malonylating), EC 1.2.1.-, 1.2.1.18, 1.2.1.75
   CoA + 3-Oxopropanoate + NADP ⇌ H+ + Malonyl-CoA + NADPH  (cytosol)
   Genes: EP10_17245 and KFX31171.1

9. (S)-malate:NAD+ oxidoreductase, EC 1.1.1.37, 1.1.1.299
   L-Malate + NAD ⇌ H+ + NADH + Oxaloacetate  (cytosol)
   Genes: (KFX36753.1 and KFX34219.1 and KFX31345.1 and EP10_07275) or (KFX36753.1 and KFX34219.1 and KFX31345.1 and EP10_07275)

10. rxn03440, EC 4.2.1.148
   L-erythro-3-Methylmalyl-CoA ⇌ H2O + Mesaconyl-CoA  (cytosol)
   Genes: EP10_18135 and KFX34218.1 and KFX33335.1 and EP10_06060 and EP10_09775 and KFX31668.1 and EP10_12550 and KFX33662.1 and KFX34694.1 and KFX32533.1 and EP10_14565 and KFX31000.1 and EP10_12545 and KFX32534.1

11. 3-Hydroxypropionyl-CoA hydro-lyase, EC 4.2.1.17, 4.2.1.116
   3-Hydroxypropanoyl-CoA ⇌ H2O + Acrylyl-CoA  (cytosol)
   Genes: EP10_18135 and KFX34218.1 and KFX33335.1 and EP10_06060 and EP10_09775 and KFX31668.1 and EP10_12550 and KFX33662.1 and KFX34694.1 and KFX32533.1 and EP10_14565 and KFX31000.1 and EP10_12545 and KFX32534.1

12. Methylmalonyl-CoA epimerase, EC 5.1.99.1
   L-methylmalonyl-CoA ⇌ D-methylmalonyl-CoA  (cytosol)
   Genes: EP10_18550

13. (S)-malate hydro-lyase (fumarate-forming), EC 4.2.1.2
   L-Malate ⇌ Fumarate + H2O  (cytosol)
   Genes: EP10_17975 or EP10_08765 or (KFX33490.1 and KFX31029.1)

14. Succinate:(acceptor) oxidoreductase, EC 1.3.99.1
   FADH2 + Fumarate → FAD + H+ + Succinate  (cytosol)
   Genes: EP10_09660 and EP10_09655 and EP10_09670

15. Succinate:CoA ligase (ADP-forming), EC 6.2.1.5
   ATP + CoA + Succinate ⇌ ADP + Phosphate + Succinyl-CoA  (cytosol)
   Genes: EP10_16910 and EP10_16905

16. (R)-Methylmalonyl-CoA CoA-carbonylmutase, EC 5.4.99.2
   L-methylmalonyl-CoA ⇌ Succinyl-CoA  (cytosol)
   Genes: KFX30979.1 and EP10_13785 and KFX31826.1 and KFX30978.1

17. 5-methyltetrahydrofolate:NAD+ oxidoreductase, EC 1.5.1.20
   5-Methyltetrahydrofolate + NAD ⇌ H+ + 5-10-Methylenetetrahydrofolate + NADH  (cytosol)
   Genes: EP10_07935

18. 5,10-methylenetetrahydrofolate:NADP+ oxidoreductase, EC 1.5.1.5
   5-10-Methylenetetrahydrofolate + NADP ⇌ 5-10-Methenyltetrahydrofolate + NADPH  (cytosol)
   Genes: EP10_06915

19. 5,10-Methenyltetrahydrofolate 5-hydrolase (decyclizing), EC 3.5.4.9
   H2O + 5-10-Methenyltetrahydrofolate ⇌ 10-Formyltetrahydrofolate + H+  (cytosol)
   Genes: EP10_06915

20. isocitrate hydro-lyase (cis-aconitate-forming), EC 4.2.1.3
   Isocitrate ⇌ cis-Aconitate + H2O  (cytosol)
   Genes: KFX31511.1 and EP10_15190

21. citrate hydro-lyase (cis-aconitate-forming), EC 4.2.1.3, 4.2.1.4
   Citrate ⇌ cis-Aconitate + H2O  (cytosol)
   Genes: KFX31511.1 and EP10_15190

22. (S)-3-Hydroxybutanoyl-CoA hydro-lyase, EC 4.2.1.17, 4.2.1.-, 4.2.1.55
   (S)-3-Hydroxybutyryl-CoA ⇌ Crotonyl-CoA + H2O  (cytosol)
   Genes: EP10_18135 and KFX34218.1 and KFX33335.1 and EP10_09775 and EP10_06060 and KFX31668.1 and EP10_12550 and KFX33662.1 and KFX34694.1 and KFX32533.1 and EP10_14565 and KFX31000.1 and EP10_12545 and KFX32534.1

Subsystem: Carbon fixation pathways in prokaryotes